# transmembrane protein 192
KEGG ortholog K28977
Symbol: TMEM192

Genes in model organisms:
Homo sapiens (human): TMEM192
Drosophila melanogaster (fruit fly): CG7523
Rattus norvegicus (rat): Tmem192
